Organism: Bradyrhizobium diazoefficiens (strain JCM 10833 / BCRC 13528 / IAM 13628 / NBRC 14792 / USDA 110)

Member: Bifunctional protein GlmU, gene glmU (bll4608), UniProt Q89LD7, EC 2.7.7.23, 2.3.1.157
  alpha-D-glucosamine 1-phosphate + acetyl-CoA = N-acetyl-alpha-D-glucosamine 1-phosphate + CoA + H(+) [RHEA:13725]
  N-acetyl-alpha-D-glucosamine 1-phosphate + UTP + H(+) = UDP-N-acetyl-alpha-D-glucosamine + diphosphate [RHEA:13509]
  Cofactors: Mg(2+)
  Location: Cytoplasm
  Evidence for the pathway: by sequence model
Member: Lipid-A-disaccharide synthase, gene lpxB (bll4847), UniProt Q89KQ7, EC 2.4.1.182
  a lipid X + a UDP-2-N,3-O-bis[(3R)-3-hydroxyacyl]-alpha-D-glucosamine = a lipid A disaccharide + UDP + H(+) [RHEA:67828]
  Function: Condensation of UDP-2,3-diacylglucosamine and 2,3-diacylglucosamine-1-phosphate to form lipid A disaccharide, a precursor of lipid A, a phosphorylated glycolipid that anchors the lipopolysaccharide to the outer membrane of the cell.
  Evidence for the pathway: by sequence model
Member: UDP-3-O-acylglucosamine N-acyltransferase, gene lpxD (bll4852), UniProt Q89KQ2, EC 2.3.1.191
  a UDP-3-O-[(3R)-3-hydroxyacyl]-alpha-D-glucosamine + a (3R)-hydroxyacyl-[ACP] = a UDP-2-N,3-O-bis[(3R)-3-hydroxyacyl]-alpha-D-glucosamine + holo-[ACP] + H(+) [RHEA:53836]
  Evidence for the pathway: by sequence model

Pathway: LPS lipid A biosynthesis (bacterial outer membrane biogenesis) in Bradyrhizobium diazoefficiens (strain JCM 10833 / BCRC 13528 / IAM 13628 / NBRC 14792 / USDA 110).
